Protoporphyrin-IX biosynthesis in Chromobacterium violaceum (strain ATCC 12472 / DSM 30191 / JCM 1249 / CCUG 213 / NBRC 12614 / NCIMB 9131 / NCTC 9757 / MK)

Class: Porphyrin-containing compound metabolism

Sub-pathway: 5-aminolevulinate from L-glutamyl-tRNA(Glu)
Step 1 of 2: Glutamyl-tRNA reductase, gene hemA (CV_0079), UniProt Q7P1Y3, EC 1.2.1.70
  (S)-4-amino-5-oxopentanoate + tRNA(Glu) + NADP(+) = L-glutamyl-tRNA(Glu) + NADPH + H(+) [RHEA:12344]
  Function: Catalyzes the NADPH-dependent reduction of glutamyl-tRNA(Glu) to glutamate 1-semialdehyde (GSA).
  Evidence for the pathway: by sequence model
Step 2 of 2: Glutamate-1-semialdehyde 2,1-aminomutase, gene hemL (CV_0067), UniProt Q7P1Z5, EC 5.4.3.8
  (S)-4-amino-5-oxopentanoate = 5-aminolevulinate [RHEA:14265]
  Cofactors: pyridoxal 5'-phosphate
  Location: Cytoplasm
  Evidence for the pathway: by sequence model

Sub-pathway: coproporphyrinogen-III from 5-aminolevulinate
Step 2 of 4: Porphobilinogen deaminase, gene hemC (CV_0054), UniProt Q7P207, EC 2.5.1.61
  4 porphobilinogen + H2O = hydroxymethylbilane + 4 NH4(+) [RHEA:13185]
  Cofactors: dipyrromethane
  Function: Tetrapolymerization of the monopyrrole PBG into the hydroxymethylbilane pre-uroporphyrinogen in several discrete steps.
  Evidence for the pathway: by sequence model
Step 4 of 4: Uroporphyrinogen decarboxylase, gene hemE (CV_1122), UniProt Q7NZ00, EC 4.1.1.37
  uroporphyrinogen III + 4 H(+) = coproporphyrinogen III + 4 CO2 [RHEA:19865]
  Location: Cytoplasm
  Evidence for the pathway: by sequence model

Sub-pathway: protoporphyrinogen-IX from coproporphyrinogen-III (O2 route)
Step 1 of 1: Oxygen-dependent coproporphyrinogen-III oxidase, gene hemF (CV_0757), UniProt Q7P012, EC 1.3.3.3
  coproporphyrinogen III + O2 + 2 H(+) = protoporphyrinogen IX + 2 CO2 + 2 H2O [RHEA:18257]
  Cofactors: a divalent metal cation
  Location: Cytoplasm
  Evidence for the pathway: by sequence model
